Organism: Photobacterium damsela subsp. piscicida (Pasteurella piscicida)

Sub-pathway: chorismate from D-erythrose 4-phosphate and phosphoenolpyruvate
Step 6 of 7: 3-phosphoshikimate 1-carboxyvinyltransferase, gene aroA, UniProt Q8VP65, EC 2.5.1.19
  3-phosphoshikimate + phosphoenolpyruvate => 5-O-(1-carboxyvinyl)-3-phosphoshikimate + phosphate [RHEA:21256]
  Location: Cytoplasm
  Function: Catalyzes the transfer of the enolpyruvyl moiety of phosphoenolpyruvate (PEP) to the 5-hydroxyl of shikimate-3-phosphate (S3P) to produce enolpyruvyl shikimate-3-phosphate and inorganic phosphate.
  Evidence for the pathway: by sequence model

Pathway: chorismate biosynthesis (metabolic intermediate biosynthesis) in Photobacterium damsela subsp. piscicida (Pasteurella piscicida).
